EC 3.4.21.110, C5a peptidase (SABIO-RK enzyme)
Other names: streptococcal C5a peptidase; ScpA; ScpB; SCPA
Class: Hydrolases > Acting on peptide bonds (peptide hydrolases) > Serine endopeptidases

Reactions measured:
- H2O + n+m Peptide <-> n Peptide + m Peptide
- H2O + CXCL8 <-> Peptide + RVVEKFLKRAENS